# CXCL8-CXCR1 receptor-ligand complex
Organism: Homo sapiens
Complex Portal accession: CPX-9601
Also called: CXCL8-CMKAR1 complex; IL8-IL8RA1 complex
Assembly: Heterodimer

Chemotactic receptor complex involved in neutrophil activation. CXCL8 is a member of the ELR+ CXC subfamily of chemokines known to activate neutrophils and dimerise under physiological conditions. CXCL8 mediates its effects through binding to its G-protein coupled receptors, CXCR1 (this complex) and CXCR2 (CPX-9821). CXCL8 is secreted by cells at sites of injury and infection to trigger a transient increase in cytosolic calcium in neutrophils via a GTP-binding protein and chemotaxis through both CXCR1 and CXCR2, but only CXCR1 can mediate phospholipase D activation and respiratory burst.

Properties: Monomeric CXCL8 folds into a three-strand beta-sheet with an alpha-helix at the C-terminus, then dimerises through edge-to-edge contacts to form a single six-stranded sheet. Monomeric CXCL8 has been shown to interact more strongly with CXCR1 than the dimeric form. The preference of CXCR1 for monomeric CXCL8 may be a result of steric clashes with the second extracellular loop of of CXCR1. CXCL8 dimerisation is therefore thought to play a regulatory role in mediating CXCL8 activity. A 'DRYLAIV 'motif within the second intracellular loop at the end of transmembrane domain 3 of CXCR1 enables downstream signalling via G proteins and the subsequent activation of several signalling pathways, including the MAP kinase pathway.

Gene Ontology: phospholipase activator activity (GO:0016004); chemokine receptor activity (GO:0004950); G protein-coupled receptor complex (GO:0097648); regulation of chemotaxis (GO:0050920); positive regulation of cytosolic calcium ion concentration (GO:0007204); neutrophil chemotaxis (GO:0030593); neutrophil activation (GO:0042119); G protein-coupled receptor signaling pathway (GO:0007186); respiratory burst (GO:0045730)

Components:
- CXCL8 (Interleukin-8, UniProt P10145), 2 copies
- CXCR1 (C-X-C chemokine receptor type 1, UniProt P25024), 1 copy

PDB structures: 1ILP, 1ILQ
Evidence: physical interaction evidence used in manual assertion (ECO:0000353); wwpdb:6XMN
References: PMID 37433790, PMID 29143165, PMID 36725964